# Avacopan
Type: chemical
Organism: Homo sapiens
Identifier: CID:49841217

Targets:
1. Avacopan (chemical) down-regulates the activity of C5AR1 by binding. PMID 31734405
2. Avacopan (chemical) down-regulates the activity of C5AR2 by binding. PMID 31734405